Inflammatory mechanism promoted by N protein
NEAT1 drives SARS-CoV-2 N protein–induced inflammation, metabolic reprogramming, and mitochondria–ER stress crosstalk. Cheng Qing, et al. Sci Rep. 2026;16(NA). PMC13043739, F7

Diagram of the inflammatory mechanism promoted by N protein. This diagram summarises the core pathogenic pathway of the N protein. By upregulating the long non-coding RNA NEAT1, the N protein simultaneously promotes the expression of key glycolytic enzymes (GLUT1, HK2 and PKM2), thereby influencing cellular metabolic levels. It also facilitates the formation of MAM structures, weakening the HK2-VDAC1 interaction and promoting VDAC1 oligomerisation. This triggers mitochondrial and endoplasmic reticulum stress. Ultimately, this induces a robust inflammatory response

Text mining of the figure suggests these Homo sapiens genes: HK2, KCNA5, KIF2A, KLK2, HOOK2, PKM, PKLR, IL6, IFNA17, DDIT3, HSPA5
